ADAMTS18 (Homo sapiens): relations recorded in Comparative Toxicogenomics Database
This database curates links between chemicals and genes. Its gene-to-gene pairs are inferred by rule, often only because both genes are linked to the same chemical, so the cited papers may not show a direct effect.

ADAMTS18 has its expression controlled by NOG [PMID 27188386].
ADAMTS18 is affected by 17beta-estradiol [PMID 31614463]; 4,4'-sulfonyldiphenol [PMID 30616060]; CGP 52608 [PMID 28238834]; Resveratrol [PMID 23557933]; all-trans-retinoic acid [PMID 21934132, 33167477]; benzo[a]pyrene [PMID 27901495]; benzo[e]pyrene [PMID 30157460]; bisphenol A [PMID 31601247]; cadmium atom [PMID 35301059]; dorsomorphin [PMID 27188386]; endosulfan [PMID 30090376]; fulvestrant [PMID 31601247]; methapyrilene [PMID 30157460]; methylmercury chloride [PMID 28001369]; phenylmercury acetate [PMID 27188386]; troglitazone [PMID 28934090]; valproic acid [PMID 23179753, 26272509, 27188386, 28001369].
ADAMTS18 is in a complex with RORA.